Organism: Homo sapiens
Source: UniProt location, location

Members (131):
ACKR1, ACKR2, ACKR3, ACKR4, ADRB1, ADRB2, AGER, AKT2, ANK2, ANKFY1, ANKRD13B, ANKRD27, ANXA1, AP1AR, AP4M1, APBB2, APOA5, APP, ARAP1, ARRDC3, ARRDC4, ASTN2, ATP11A, ATP11B, BACE1, BLTP3B, C1orf210, CCDC154, CCDC93, CD1E, COMMD1, CRYZL1, CXCR4, CYTIP, DBNL, DIAPH2, DNAJC13, ENTR1, EPHA4, F8A3, FERRY3, FGD2, FGD5, FKBP15, GATD1, GPER1, HAP1, HAS3, HLA-G, HTT
HYAL3, INPP5F, KCNQ1, KIFC1, LDLR, MAGEL2, MGRN1, MYO1D, NIPA1, NIPA2, NISCH, PACSIN2, PHETA1, PHETA2, PLD4, PPP1R21, PRDX3, PSEN1, PTP4A1, PTP4A2, PTP4A3, PTPN23, RAB1A, RAB22A, RAB31, RABEP1, RABEP2, RABGAP1L, RABGEF1, RAP1A, RAPGEF1, RASGEF1B, RFTN1, RHOD, RIN3, RNF11, RPS6KC1, RUBCN, RUSC1, SAMD9L, SERPINB1, SGK3, SH3GL2, SNX17, SNX3, SNX5, SNX6, STAMBP, TBC1D2B, TBCK
TGFBRAP1, TLR3, TLR4, TM9SF4, TMEM108, TMEM230, TOLLIP, TRAK1, TRAK2, TRIM27, TRIM3, USP10, UVRAG, VIPAS39, VPS11, VPS16, VPS18, VPS26A, VPS26B, VPS29, VPS33A, VPS33B, VPS35, VPS8, WASH3P, WASHC3, WASHC4, WASHC5, WDFY1, WDFY2, WDFY4

Category: Early endosome